# hsa-miR-1204
Organism: Homo sapiens
Identifier: MIMAT0005868

Regulation collected from pathway and interaction resources:
- TP53 (Cellular tumor antigen p53) induces transcription of hsa-miR-1204 [TransmiR; PMID 24256616, 27216701]
- TP63 (Tumor protein 63) induces transcription of hsa-miR-1204 [TransmiR; PMID 24256616]
- TP73 (Tumor protein p73) induces transcription of hsa-miR-1204 [TransmiR; PMID 24256616]